Possible Homo sapiens genes, matched automatically to the figure's text: SELE, SELL, SELP, SELPLG, PADI4, SYK, ELK3, EPHB1, SLC6A2

Caption: Schematic diagram (created with BioRender.com) depicting the mechanism of high level of P-selectin-induced NETs formation in AP. Upon stimulation of P-selectin, PSGL-1 and its downstream Syk/Ca2+/PAD4 signaling pathway induce neutrophils to form NETs and aggravate the deterioration of AP.
Paper: High expression of P-selectin induces neutrophil extracellular traps via the PSGL-1/Syk/Ca2+/PAD4 pathway to exacerbate acute pancreatitis. Qi Xu, et al. Front Immunol. 2023;14(NA):1265344. PMC10568494, F7
Pathway figure: Schematic diagram (created with BioRender
